Schematic of MAGL blockade-mediated protection from GC-induced bone homeostasis imbalance
MAGL blockade alleviates steroid-induced femoral head osteonecrosis by reprogramming BMSC fate in rat. Ning Yang, et al. Cell Mol Life Sci. 2024 Dec;81(1). PMC11455816, F8

A schematic of MAGL blockade-mediated protection from GC-induced bone homeostasis imbalance. MAGL blockade suppresses GC-induced osteogenic differentiation inhibition through CB2-mediated PI3K/AKT/GSK3β pathway. MAGL block-ade could also convey a femoral head protection by attenuating the enhancement of GCs-induced bone resorption

Candidate Homo sapiens genes, from OCR of the figure and alias matching: CTNNB1, RUNX2, LPL
